Curated chemical-gene interactions, Comparative Toxicogenomics Database (part 3 of 7)
Organism: Mus musculus

The compound results in increased secretion of protein:
- Ifng, Il4 (PMID 12711627)
- Il2 (PMID 12538720)
- Prl (PMID 20950447)

The compound results in decreased phosphorylation of protein:
- Mapk1, Mapk3 (PMID 19279558)
- Mdm2 (PMID 22314386)
- Smad2 (PMID 17255206)

The compound binds to protein:
- Esr1 (PMID 11162928)
- Esr2 (PMID 19913605)
- Nr1i3 (PMID 23015691)

The compound results in increased expression of mRNA alternative form:
- Clec2g (PMID 16460835)
- Esr1 (PMID 12399412)

The compound binds to protein mutant form:
- Abcc9 (PMID 19095654)

The compound affects the activity of protein:
- Esr1 (PMID 23611293)

The compound results in decreased expression of mRNA alternative form:
- Fst (PMID 22285243)

The compound results in increased expression of protein modified form:
- H2ax (PMID 31939680)

The compound affects the secretion of protein:
- Ifng (PMID 12538720)

The compound deficiency results in increased expression of protein:
- Mki67 (PMID 21484412)

The compound results in increased mutagenesis of gene:
- Myc (PMID 19139166)

The compound affects the localization of mRNA:
- Nr1i3 (PMID 11075820)

Interactions in context:
- ABCC8 protein affects the susceptibility to the compound (PMID 19095654)
- the compound binds to and affects the activity of ABCC8 protein (PMID 19095654)
- the compound inhibits the reaction [Glyburide binds to ABCC9 protein mutant form] (PMID 19095654)
- bisphenol A inhibits the reaction [the compound results in increased expression of ACSS2 mRNA] (PMID 28476547)
- [Polyphenols co-treated with the compound] results in increased expression of ACTB mRNA (PMID 30077407)
- [the compound co-treated with Progesterone] results in increased expression of ACY1 mRNA (PMID 19693291)
- [Polyphenols co-treated with the compound] results in increased expression of ADAM8 mRNA (PMID 30077407)
- [the compound co-treated with Progesterone] results in increased expression of ADORA2B mRNA (PMID 19693291)
- AFP protein results in increased susceptibility to the compound (PMID 22720075)
- AHR protein affects the reaction [the compound results in increased activity of CASP3 protein] (PMID 27581038)
- AHR protein promotes the reaction [Tetrachlorodibenzodioxin inhibits the reaction [the compound results in increased expression of LTF mRNA]] (PMID 11006360)
- the compound inhibits the reaction [Tetrachlorodibenzodioxin binds to and results in increased activity of AHR protein] (PMID 10072167)
- AICDA protein affects the reaction [the compound results in increased mutagenesis of MYC gene] (PMID 19139166)
- [Dactinomycin co-treated with Alpha-Amanitin] inhibits the reaction [the compound results in increased expression of AICDA mRNA] (PMID 19139166)
- Tamoxifen inhibits the reaction [the compound results in increased expression of AICDA mRNA] (PMID 19139166)
- the compound affects the reaction [mono-(2-ethylhexyl)phthalate results in increased expression of AIFM1 mRNA] (PMID 24412242)
- 2-(4-morpholinyl)-8-phenyl-4H-1-benzopyran-4-one inhibits the reaction [the compound results in increased phosphorylation of AKT1 protein] (PMID 15845746)
- Fulvestrant inhibits the reaction [the compound results in increased phosphorylation of AKT1 protein] (PMID 25461906)
- Progesterone inhibits the reaction [the compound results in increased phosphorylation of AKT1 protein] (PMID 15845746)
- Wortmannin inhibits the reaction [the compound results in increased phosphorylation of AKT1 protein] (PMID 15845746, 25461906)
- [Polyphenols co-treated with the compound] results in increased expression of ALDH1A2 mRNA (PMID 30077407)
- the compound promotes the reaction [Tetrachlorodibenzodioxin results in increased expression of ALDH3A1 mRNA] (PMID 18691609)
- [Letrozole results in decreased abundance of the compound] which results in decreased expression of ANGPT2 mRNA (PMID 19620711)
- [Letrozole results in decreased abundance of the compound] which results in decreased expression of ANGPT4 mRNA (PMID 19620711)
- ESR1 protein promotes the reaction [the compound results in increased expression of ANLN mRNA] (PMID 25210133)
- ESR1 protein promotes the reaction [the compound results in decreased expression of APOE mRNA] (PMID 25210133)
- [Polyphenols co-treated with the compound] results in increased expression of APOL7A mRNA (PMID 30077407)
- the compound inhibits the reaction [[Galactose co-treated with Aluminum Chloride] results in decreased expression of APP protein] (PMID 35537655)
- Tetrachlorodibenzodioxin inhibits the reaction [the compound results in increased expression of AQP3 mRNA] (PMID 24052564)
- Tetrachlorodibenzodioxin inhibits the reaction [the compound results in increased expression of AQP5 mRNA] (PMID 24052564)
- AR gene mutant form results in increased abundance of the compound (PMID 25434310)
- [the compound co-treated with 2,2-bis(4-hydroxyphenyl)-1,1,1-trichloroethane] results in decreased expression of AR mRNA (PMID 11509743)
- [the compound co-treated with Methoxychlor metabolite] results in decreased expression of AR mRNA (PMID 11509743)
- [the compound co-treated with Progesterone co-treated with Corn Oil] results in increased expression of AREG mRNA (PMID 32186404)
- [the compound co-treated with Progesterone] results in increased expression of AREG mRNA (PMID 18556351)
- the compound inhibits the reaction [perfluorooctanoic acid results in decreased expression of AREG protein] (PMID 22414604)
- the compound promotes the reaction [Progesterone inhibits the reaction [perfluorooctanoic acid results in decreased expression of AREG protein]] (PMID 22414604)
- Progesterone promotes the reaction [the compound inhibits the reaction [perfluorooctanoic acid results in decreased expression of AREG protein]] (PMID 22414604)
- the compound promotes the reaction [ARNT protein binds to FOS promoter] (PMID 17991765)
- Tetrachlorodibenzodioxin inhibits the reaction [the compound promotes the reaction [ARNT protein binds to FOS promoter]] (PMID 17991765)
- [Polyphenols co-treated with the compound] results in increased expression of ARPP19 mRNA (PMID 30077407)
- [the compound co-treated with Progesterone] results in increased expression of ASGR1 mRNA (PMID 19693291)
- [Polyphenols co-treated with the compound] results in decreased expression of ATP13A3 mRNA (PMID 30077407)
- [Polyphenols co-treated with the compound] results in increased expression of ATP2C1 mRNA (PMID 30077407)
- [Fulvestrant co-treated with the compound] results in decreased expression of ATP5D mRNA (PMID 37657410)
- ESR1 protein promotes the reaction [the compound results in increased expression of AURKA mRNA] (PMID 25210133)
- ESR1 protein affects the reaction [the compound results in increased expression of AURKB mRNA] (PMID 23552522)
- the compound inhibits the reaction [manganese chloride results in increased expression of BAX protein] (PMID 29183790)
- the compound inhibits the reaction [triptolide results in increased expression of BAX protein] (PMID 38735593)
- the compound inhibits the reaction [manganese chloride results in decreased expression of BCL2 protein] (PMID 29183790)
- the compound inhibits the reaction [triptolide results in decreased expression of BCL2 protein] (PMID 38735593)
- [mono-(2-ethylhexyl)phthalate co-treated with the compound] results in decreased expression of BCL2 mRNA (PMID 24412242)
- the compound affects the reaction [mono-(2-ethylhexyl)phthalate results in decreased expression of BCL2L10 mRNA] (PMID 24412242)
- the compound inhibits the reaction [IL1B protein results in increased expression of BCL3 mRNA] (PMID 12072388)
- ESR1 protein promotes the reaction [the compound results in increased expression of BIRC5 mRNA] (PMID 25210133)
- [Polyphenols co-treated with the compound] results in decreased expression of BMAL1 mRNA (PMID 30077407)
- [the compound co-treated with Progesterone] results in increased expression of BMF mRNA (PMID 18556351)
- the compound affects the reaction [CYP19A1 affects the expression of BMP15 mRNA] (PMID 11985600)
- [the compound co-treated with Progesterone co-treated with Corn Oil] results in increased expression of BMP2 mRNA (PMID 32186404)
- [Letrozole results in decreased abundance of the compound] which results in decreased expression of BMP2 mRNA (PMID 19620711)
- BMPR2 protein modified form inhibits the reaction [KITLG protein inhibits the reaction [FSHB protein results in increased abundance of the compound]] (PMID 22366471)
- BMPR2 protein modified form promotes the reaction [SU 5402 inhibits the reaction [KITLG protein inhibits the reaction [FSHB protein results in increased abundance of the compound]]] (PMID 22366471)
- SU 5402 promotes the reaction [BMPR2 protein modified form inhibits the reaction [KITLG protein inhibits the reaction [FSHB protein results in increased abundance of the compound]]] (PMID 22366471)
- [Polyphenols co-treated with the compound] results in increased expression of BNIP2 mRNA (PMID 30077407)
- ESR1 protein promotes the reaction [the compound results in increased expression of BUB1 mRNA] (PMID 25210133)
- the compound inhibits the reaction [Lipopolysaccharides results in increased expression of C3 mRNA] (PMID 16977382)
- [the compound co-treated with Progesterone co-treated with Corn Oil] results in increased expression of CALCA mRNA (PMID 32186404)
- [the compound co-treated with Progesterone] results in decreased expression of CAPN9 mRNA (PMID 19693291)
- ESR1 protein affects the reaction [the compound results in increased activity of CASP3 protein] (PMID 27581038)
- ESR2 protein affects the reaction [the compound results in increased activity of CASP3 protein] (PMID 27581038)
- the compound inhibits the reaction [triptolide results in increased cleavage of CASP3 protein] (PMID 38735593)
- PPARG protein affects the reaction [the compound results in increased activity of CASP3 protein] (PMID 27581038)
- the compound inhibits the reaction [triptolide results in increased cleavage of CASP9 protein] (PMID 38735593)
- the compound inhibits the reaction [[Galactose co-treated with Aluminum Chloride] results in decreased expression of CAT protein] (PMID 35537655)
- the compound inhibits the reaction [manganese chloride results in decreased expression of CAT protein] (PMID 29183790)
- the compound inhibits the reaction [triptolide results in decreased activity of CAT protein] (PMID 38735593)
- [the compound co-treated with Progesterone] results in increased expression of CCK mRNA (PMID 19693291)
- the compound inhibits the reaction [[Lipopolysaccharides co-treated with IFNG protein] results in increased expression of and results in increased secretion of CCL2 protein] (PMID 29718165)
- ESR1 protein promotes the reaction [the compound results in increased expression of CCN1 mRNA] (PMID 20667977)
- ESR1 protein promotes the reaction [the compound results in increased expression of CCNA2 mRNA] (PMID 25210133)
- [the compound co-treated with Progesterone] results in increased expression of CCNA2 mRNA (PMID 19693291)
- Lithium Chloride inhibits the reaction [Progesterone inhibits the reaction [the compound results in increased expression of CCNA2 protein]] (PMID 15845746)
- [Polyphenols co-treated with the compound] results in increased expression of CCNA2 mRNA (PMID 30077407)
- Progesterone inhibits the reaction [the compound results in increased expression of CCNA2 protein] (PMID 15845746)
- Tetrachlorodibenzodioxin inhibits the reaction [the compound results in increased expression of CCNA2 mRNA] (PMID 11861973)
- Tetrachlorodibenzodioxin inhibits the reaction [the compound results in increased expression of CCNB1 mRNA] (PMID 11861973)
- ESR1 protein affects the reaction [the compound results in increased expression of CCNB2 mRNA] (PMID 23552522)
- [the compound co-treated with Progesterone] results in increased expression of CCNB2 mRNA (PMID 19693291)
- [the compound co-treated with Progesterone] results in increased expression of CCND1 mRNA (PMID 18556351)
- the compound promotes the reaction [ESR1 protein binds to CCND1 promoter] (PMID 23684557)
- the compound promotes the reaction [FOS protein binds to CCND1 promoter] (PMID 23684557)
- Fulvestrant inhibits the reaction [the compound affects the expression of CCND1 mRNA] (PMID 9094091)
- Lithium Chloride inhibits the reaction [Progesterone inhibits the reaction [the compound affects the localization of CCND1 protein]] (PMID 15845746)
- Progesterone inhibits the reaction [the compound affects the localization of CCND1 protein] (PMID 15845746)
- Tamoxifen inhibits the reaction [the compound affects the expression of CCND1 mRNA] (PMID 9094091)
- the compound inhibits the reaction [Diethylhexyl Phthalate results in decreased expression of CCND2 mRNA] (PMID 19874833)
- the compound inhibits the reaction [mono-(2-ethylhexyl)phthalate results in decreased expression of CCND2 mRNA] (PMID 19874833)
- Tetrachlorodibenzodioxin inhibits the reaction [the compound results in increased expression of CCND2 mRNA] (PMID 11861973)
- Cycloheximide affects the reaction [the compound affects the expression of CCND3 mRNA] (PMID 9094091)
- Fulvestrant inhibits the reaction [the compound affects the expression of CCND3 mRNA] (PMID 9094091)
- Tamoxifen inhibits the reaction [the compound affects the expression of CCND3 mRNA] (PMID 9094091)
- ESR1 protein promotes the reaction [the compound results in increased expression of CCNE1 mRNA] (PMID 25210133)
- [Progesterone co-treated with the compound] results in increased expression of CCNG1 mRNA (PMID 15661853)
- the compound promotes the reaction [Lipopolysaccharides results in increased expression of CD109 mRNA] (PMID 16977382)
- [the compound co-treated with Progesterone] results in increased expression of CD164 mRNA (PMID 18556351)
- [the compound co-treated with Progesterone] results in decreased expression of CD180 mRNA (PMID 19693291)
- CD38 affects the abundance of the compound (PMID 21840325)
- the compound promotes the reaction [Lipopolysaccharides results in increased expression of CD40 protein] (PMID 28811679)
- [the compound results in increased susceptibility to CpG ODN 1826] which results in increased expression of CD40 protein (PMID 28811679)
- [the compound co-treated with Progesterone] results in decreased expression of CD52 mRNA (PMID 19693291)
- the compound promotes the reaction [Lipopolysaccharides results in increased expression of CD80 protein] (PMID 28811679)
- [the compound results in increased susceptibility to CpG ODN 1826] which results in increased expression of CD80 protein (PMID 28811679)
- the compound inhibits the reaction [[CSF2 protein co-treated with IL4 protein] results in increased expression of CD86 protein] (PMID 21538406)
- the compound promotes the reaction [Lipopolysaccharides results in increased expression of CD86 protein] (PMID 28811679)
- [the compound results in increased susceptibility to CpG ODN 1826] which results in increased expression of CD86 protein (PMID 28811679)
- ESR1 protein promotes the reaction [the compound results in increased expression of CDC20 mRNA] (PMID 25210133)
- ESR1 protein promotes the reaction [the compound results in increased expression of CDC25C mRNA] (PMID 25210133)
- ESR1 protein promotes the reaction [the compound results in increased expression of CDC7 mRNA] (PMID 25210133)
- ESR1 protein promotes the reaction [the compound results in increased expression of CDCA5 mRNA] (PMID 25210133)
- ESR1 protein promotes the reaction [the compound results in increased expression of CDCA8 mRNA] (PMID 25210133)
- the compound promotes the reaction [FSHB protein results in increased expression of CDH2 mRNA] (PMID 8977383)
- ESR1 protein promotes the reaction [the compound results in increased expression of CDH3 mRNA] (PMID 25210133)
- ESR1 protein promotes the reaction [the compound results in increased expression of CDK1 mRNA] (PMID 25210133)
- ESR1 protein promotes the reaction [the compound results in increased expression of CDK2 mRNA] (PMID 25210133)
- [Polyphenols co-treated with the compound] results in decreased expression of CDK2AP2 mRNA (PMID 30077407)
- the compound inhibits the reaction [Diethylhexyl Phthalate results in decreased expression of CDK4 mRNA] (PMID 19874833)
- the compound inhibits the reaction [mono-(2-ethylhexyl)phthalate results in decreased expression of CDK4 mRNA] (PMID 19874833)
- ESR1 protein promotes the reaction [the compound results in increased expression of CDKN1A mRNA] (PMID 20667977)
- the compound inhibits the reaction [TRP53 protein binds to CDKN1A promoter] (PMID 23684557)
- the compound promotes the reaction [ESR1 protein binds to CDKN1A promoter] (PMID 23684557)
- the compound promotes the reaction [Lipopolysaccharides results in increased expression of CDKN1A mRNA] (PMID 16977382)
- Progesterone inhibits the reaction [the compound results in increased expression of CDT1 protein] (PMID 16966611)
- ESR1 protein promotes the reaction [the compound results in increased expression of CENPA mRNA] (PMID 25210133)
- ESR1 protein promotes the reaction [the compound results in increased expression of CENPE mRNA] (PMID 25210133)
- ESR1 protein promotes the reaction [the compound results in increased expression of CENPF mRNA] (PMID 25210133)
- ESR1 protein promotes the reaction [the compound results in increased expression of CENPH mRNA] (PMID 25210133)
- [Polyphenols co-treated with the compound] results in increased expression of CFB mRNA (PMID 30077407)
- ESR2 gene mutant form inhibits the reaction [CGA protein results in increased abundance of the compound] (PMID 20378682)
- ESR1 protein promotes the reaction [the compound results in increased expression of CHEK1 mRNA] (PMID 25210133)
- ESR1 protein promotes the reaction [the compound results in increased expression of CHEK2 mRNA] (PMID 25210133)
- ESR1 protein promotes the reaction [the compound results in increased expression of CHN2 mRNA] (PMID 25210133)
- [Polyphenols co-treated with the compound] results in decreased expression of CHTOP mRNA (PMID 30077407)
- the compound inhibits the reaction [IL1B protein results in increased expression of CISH mRNA] (PMID 12072388)
- ESR1 protein promotes the reaction [the compound results in increased expression of CIT mRNA] (PMID 25210133)
- ESR1 protein promotes the reaction [the compound results in increased expression of CKAP2 mRNA] (PMID 25210133)
- [the compound co-treated with Progesterone] results in increased expression of CKS1B mRNA (PMID 18556351)
- [the compound co-treated with 2,2-bis(4-hydroxyphenyl)-1,1,1-trichloroethane] results in increased expression of CLU mRNA (PMID 11509743)
- [the compound co-treated with Methoxychlor metabolite] results in increased expression of CLU mRNA (PMID 11509743)
- [Polyphenols co-treated with the compound] results in increased expression of CNBP mRNA (PMID 30077407)
- the compound affects the reaction [PTK2B protein affects the expression of COL1A1 mRNA] (PMID 29428397)
- [the compound co-treated with Progesterone] results in decreased expression of COL1A1 mRNA (PMID 19693291)
- the compound inhibits the reaction [Lipopolysaccharides results in increased expression of COL6A1 mRNA] (PMID 16977382)
- [bisphenol A results in increased susceptibility to the compound] which results in decreased expression of COL6A2 mRNA (PMID 27312807)
- the compound inhibits the reaction [Lipopolysaccharides results in increased expression of COL6A2 mRNA] (PMID 16977382)
- bisphenol A inhibits the reaction [the compound results in increased expression of COX1 mRNA] (PMID 28476547)
- bisphenol A inhibits the reaction [the compound results in increased expression of COX1 protein] (PMID 28476547)
- bisphenol A promotes the reaction [the compound results in decreased expression of COX1 mRNA] (PMID 28476547)
- bisphenol A promotes the reaction [the compound results in decreased expression of COX1 protein] (PMID 28476547)
- [Polyphenols co-treated with the compound] results in decreased expression of COX8B mRNA (PMID 30077407)
- the compound inhibits the reaction [Lipopolysaccharides results in increased expression of CP mRNA] (PMID 16977382)
- [Tetrachlorodibenzodioxin co-treated with the compound] results in decreased expression of CPOX mRNA (PMID 18691609)
- [Polyphenols co-treated with the compound] results in decreased expression of CPSF4 mRNA (PMID 30077407)
- [Polyphenols co-treated with the compound] results in increased expression of CRTAC1 mRNA (PMID 30077407)
- [Polyphenols co-treated with the compound] results in increased expression of CRYZ mRNA (PMID 30077407)
- the compound inhibits the reaction [[CSF2 protein co-treated with IL4 protein] results in increased expression of LY75 protein] (PMID 21538406)
- ESR1 protein promotes the reaction [the compound results in increased expression of CSNK1A1 mRNA] (PMID 25210133)
- ESR1 protein promotes the reaction [the compound results in increased expression of CSNK1G3 mRNA] (PMID 25210133)
- [Bromocriptine co-treated with the compound] results in decreased expression of CTNNB1 protein (PMID 11786374)
- the compound results in increased expression of and affects the localization of CTNNB1 protein (PMID 23684557)
- [Polyphenols co-treated with the compound] results in increased expression of CUL3 mRNA (PMID 30077407)
- [Polyphenols co-treated with the compound] results in decreased expression of CWC22 mRNA (PMID 30077407)
- the compound inhibits the reaction [Halothane results in increased expression of CXCL1 mRNA] (PMID 21501669)
- Fulvestrant inhibits the reaction [the compound inhibits the reaction [Halothane results in increased expression of CXCL1 mRNA]] (PMID 21501669)
- the compound inhibits the reaction [Dimethoate results in increased expression of CXCL10 mRNA] (PMID 23943137)
- the compound inhibits the reaction [lipopolysaccharide, E. coli O26-B6 results in increased expression of CXCL10 mRNA] (PMID 19533603)
- the compound inhibits the reaction [lipopolysaccharide, E. coli O26-B6 results in increased expression of CXCL10 protein] (PMID 19533603)
- Fulvestrant inhibits the reaction [the compound inhibits the reaction [Dimethoate results in increased expression of CXCL10 mRNA]] (PMID 23943137)
- [the compound co-treated with Progesterone] results in increased expression of CXCL12 mRNA (PMID 18556351)
- the compound inhibits the reaction [Halothane results in increased expression of CXCL2 mRNA] (PMID 21501669)
- Fulvestrant inhibits the reaction [the compound inhibits the reaction [Halothane results in increased expression of CXCL2 mRNA]] (PMID 21501669)
- the compound inhibits the reaction [IL1B protein results in increased expression of CXCL5 mRNA] (PMID 12072388)
- bisphenol A promotes the reaction [the compound results in increased expression of CYP17A1 mRNA] (PMID 28476547)
- bisphenol A promotes the reaction [the compound results in increased expression of CYP17A1 protein] (PMID 28476547)
- ESR1 protein affects the reaction [the compound results in decreased expression of CYP17A1 mRNA] (PMID 17158782)
- [the compound co-treated with 2,2-bis(4-hydroxyphenyl)-1,1,1-trichloroethane] results in decreased expression of CYP17A1 mRNA (PMID 11509743)
- [the compound co-treated with Methoxychlor metabolite] results in decreased expression of CYP17A1 mRNA (PMID 11509743)
- the compound affects the reaction [CYP19A1 affects the expression of GDF9 mRNA] (PMID 11985600)
- the compound affects the reaction [CYP19A1 affects the expression of IGF1 mRNA] (PMID 11985600)
- the compound affects the reaction [CYP19A1 affects the expression of IGF1R mRNA] (PMID 11985600)
- the compound affects the reaction [CYP19A1 affects the expression of PGR mRNA] (PMID 11985600)
- the compound affects the reaction [CYP19A1 affects the expression of VEGFA mRNA] (PMID 11985600)
- [[NR5A2 protein results in increased phosphorylation of and results in increased activity of NOS3 protein] which results in decreased activity of CYP19A1 protein] which results in decreased chemical synthesis of the compound (PMID 18628394)
- the compound inhibits the reaction [Tetrachlorodibenzodioxin results in increased activity of CYP1A1 protein] (PMID 10072167)
- the compound inhibits the reaction [Tetrachlorodibenzodioxin results in increased expression of CYP1A1 mRNA] (PMID 10072167)
- the compound promotes the reaction [Tetrachlorodibenzodioxin results in increased activity of CYP1A1 protein] (PMID 12093619)
- the compound promotes the reaction [Tetrachlorodibenzodioxin results in increased expression of CYP1A1 mRNA] (PMID 12093619, 18691609)
- the compound promotes the reaction [Tetrachlorodibenzodioxin results in increased expression of CYP1A1 protein] (PMID 12093619)
- Fulvestrant inhibits the reaction [the compound promotes the reaction [Tetrachlorodibenzodioxin results in increased activity of CYP1A1 protein]] (PMID 12093619)
- Fulvestrant inhibits the reaction [the compound results in increased expression of CYP1B1 mRNA] (PMID 16280380)
- bisphenol A promotes the reaction [the compound results in increased expression of CYP21A1 mRNA] (PMID 28476547)
- [Polyphenols co-treated with the compound] results in increased expression of CYP21A1 mRNA (PMID 30077407)
- [Promegestone co-treated with the compound] results in increased expression of CYP26A1 mRNA (PMID 16955405)
- CYP2A4 protein results in increased metabolism of the compound (PMID 10490589)
- the compound promotes the reaction [GADD45B protein binds to CYP2B10 promoter] (PMID 23684557)
- the compound promotes the reaction [NR1I3 protein binds to CYP2B10 promoter] (PMID 23684557)
- the compound promotes the reaction [PPARGC1A protein binds to CYP2B10 promoter] (PMID 23684557)
- Fulvestrant inhibits the reaction [the compound results in increased expression of CYP2C29 mRNA] (PMID 16280380)
- the compound affects the reaction [CYP2F2 protein affects the abundance of naphthalene metabolite] (PMID 16085760)
- [the compound co-treated with Progesterone] results in increased expression of CYP2G1 mRNA (PMID 19693291)
- [Polyphenols co-treated with the compound] results in decreased expression of CYTH2 mRNA (PMID 30077407)
- ESR1 protein promotes the reaction [the compound results in increased expression of DBF4 mRNA] (PMID 25210133)
- the compound inhibits the reaction [Lipopolysaccharides results in increased expression of DBP mRNA] (PMID 16977382)
- [the compound co-treated with Progesterone] results in increased expression of DCLK1 mRNA (PMID 19693291)
- [Progesterone co-treated with the compound] results in increased expression of DEFB1 mRNA (PMID 18367319)
- ESR1 protein promotes the reaction [the compound results in decreased expression of DKK2 mRNA] (PMID 25210133)
- [bisphenol A results in increased susceptibility to the compound] which results in increased expression of DKKL1 mRNA (PMID 27312807)
- cyhalothrin inhibits the reaction [the compound results in increased expression of DLG4 protein] (PMID 26969072)
- [Polyphenols co-treated with the compound] results in increased expression of DNM2 mRNA (PMID 30077407)
- [the compound co-treated with Progesterone] results in decreased expression of DNMBP mRNA (PMID 19693291)
- [the compound co-treated with Progesterone] results in increased expression of DNTTIP1 mRNA (PMID 18556351)
- [the compound co-treated with Progesterone] results in increased expression of DPP7 mRNA (PMID 18556351)
- Tetrachlorodibenzodioxin inhibits the reaction [the compound results in increased expression of DSC2 mRNA] (PMID 24052564)
- ESR1 protein promotes the reaction [the compound results in increased expression of E2F1 mRNA] (PMID 25210133)
- ESR1 protein promotes the reaction [the compound results in increased expression of E2F2 mRNA] (PMID 25210133)
- ESR1 protein promotes the reaction [the compound results in increased expression of E2F3 mRNA] (PMID 25210133)

Compound: Estradiol (MeSH D004958)
